Pathway figure: The Che3pathway in Rhodospirillum centenum
Paper: Chemosensory Signaling Systems That Control Bacterial Survival. Kuang He, et al. Trends Microbiol. ;22(7):389-398. PMC4273944, F3

Caption: The Che3pathway in Rhodospirillum centenum. (A) Under cyst non-inducing growth conditions, CheS3 phosphorylates CheY3 to repress cyst formation. (B) Under cyst inducing growth conditions, MCP3 receives a signal thus activating CheA3, which in turn phosphorylates a receiver domain of CheS3, leading to inhibition of the CheS3-CheY3 TCS.
